Organism: Xanthomonas euvesicatoria pv. vesicatoria (strain 85-10) (Xanthomonas campestris pv. vesicatoria)

Sub-pathway: L-tryptophan from chorismate
Step 2 of 5: Anthranilate phosphoribosyltransferase, gene trpD (XCV0516), UniProt Q3BYB6, EC 2.4.2.18
  N-(5-phospho-beta-D-ribosyl)anthranilate + diphosphate = 5-phospho-alpha-D-ribose 1-diphosphate + anthranilate [RHEA:11768]
  Cofactors: Mg(2+)
  Function: Catalyzes the transfer of the phosphoribosyl group of 5-phosphorylribose-1-pyrophosphate (PRPP) to anthranilate to yield N-(5'-phosphoribosyl)-anthranilate (PRA).
  Evidence for the pathway: by sequence model
Step 3 of 5: N-(5'-phosphoribosyl)anthranilate isomerase, gene trpF (XCV2871), UniProt Q3BRL1, EC 5.3.1.24
  N-(5-phospho-beta-D-ribosyl)anthranilate = 1-(2-carboxyphenylamino)-1-deoxy-D-ribulose 5-phosphate [RHEA:21540]
  Evidence for the pathway: by sequence model
Step 4 of 5: Indole-3-glycerol phosphate synthase, gene trpC (XCV0517), UniProt Q3BYB5, EC 4.1.1.48
  1-(2-carboxyphenylamino)-1-deoxy-D-ribulose 5-phosphate + H(+) = (1S,2R)-1-C-(indol-3-yl)glycerol 3-phosphate + CO2 + H2O [RHEA:23476]
  Evidence for the pathway: by sequence model
Step 5 of 5: Tryptophan synthase alpha chain, gene trpA (XCV2865), UniProt Q3BRL7, EC 4.2.1.20
  (1S,2R)-1-C-(indol-3-yl)glycerol 3-phosphate + L-serine = D-glyceraldehyde 3-phosphate + L-tryptophan + H2O [RHEA:10532]
  Evidence for the pathway: by sequence model
Step 5 of 5: Tryptophan synthase beta chain, gene trpB (XCV2869), UniProt Q3BRL3, EC 4.2.1.20
  (1S,2R)-1-C-(indol-3-yl)glycerol 3-phosphate + L-serine = D-glyceraldehyde 3-phosphate + L-tryptophan + H2O [RHEA:10532]
  Cofactors: pyridoxal 5'-phosphate
  Function: The beta subunit is responsible for the synthesis of L-tryptophan from indole and L-serine.
  Evidence for the pathway: by sequence model

Pathway: L-tryptophan biosynthesis (amino-acid biosynthesis) in Xanthomonas euvesicatoria pv. vesicatoria (strain 85-10) (Xanthomonas campestris pv. vesicatoria).
